Kinetic measurements of one enzymatic reaction
Also curated for: Escherichia coli EC 2.7.7.76 molybdenum cofactor cytidylyltransferase (PMID 19542235).

Reaction: CMP + MocA <-> Enzyme-ligand complex (SABIO-RK)